PI3K/AKT/NFKB signaling pathway by Avn-c
Overview on the Polyphenol Avenanthramide in Oats (Avena sativa Linn.) as Regulators of PI3K Signaling in the Management of Neurodegenerative Diseases. Nitu L. Wankhede, et al. Nutrients. 2023 Sep;15(17). PMC10489942, F3

Modulation of PI3K/AKT/NF-κB signaling pathway by Avn-c. PI3K: Phosphatidylinositol-3-kinases (PI3Ks); AKT: Ak strain transforming-Phosphokinase B; RTK: Receptor tyrosine kinase; NF-κB: Nuclear factor kappa B; IKK: Inhibitor of NF-κB kinase; IκB: Inhibitor of nuclear factor-κB; TNFα: Tumor necrosis factor; IL-1β: Interleukin 1β; IL6: Interleukin 6. Avn-C downregulates the expression of inflammatory cytokines by inhibiting NF-κB and prevents its translocation into the nucleus thereby. Avn-C can directly inhibit the action of inflammatory mediators including TNFα, IL6, and IL1β

Automatic matches of the figure's words to Homo sapiens gene names (unchecked): PIK3R1, PIK3R2, ARHGEF7, CBFA2T2, PPP1R13B, PPP1R12C, CUX1, SART3, AKT1, AKT2, AKT3, CHUK, IKBKB, IKBKG, IKBKE, TBK1, NFKB1, RELA, RELB, REL, NFKB2, IL6, TNF, IL1A, IL1B
